OTUD6B-AS1 (Homo sapiens): relations recorded in Comparative Toxicogenomics Database

OTUD6B-AS1 is affected by cadmium atom [PMID 23369406]; valproic acid [PMID 25979313].